MNXR200781: reaction in the MetaNetX namespace

Reaction: holo-[peptidyl-carrier protein] (MNXM1090317) + L-seryl-5'-AMP (MNXM726941) = L-seryl-[peptidyl-carrier protein] (MNXM1563207) + AMP (MNXM728294)
Not balanced or not checked.
Compounds:
- holo-[peptidyl-carrier protein] (MNXM1090317; rheaG:11480)
- L-seryl-5'-AMP (MNXM726941; chebi:61231), C13H18N6O9P, charge -1, SMILES NC1=NC=NC2=C1N=CN2[C@@H]1O[C@H](COP(=O)([O-])OC(=O)[C@@H](N)CO)[C@@H](O)[C@H]1O
- L-seryl-[peptidyl-carrier protein] (MNXM1563207; rheaG:15913)
- AMP (MNXM728294; chebi:456215), C10H12N5O7P, charge -2, SMILES NC1=NC=NC2=C1N=CN2[C@@H]1O[C@H](COP(=O)([O-])[O-])[C@@H](O)[C@H]1O

The same reaction in each source database:
- Rhea 61708: L-seryl-5'-AMP + holo-[peptidyl-carrier protein] = L-seryl-[peptidyl-carrier protein] + AMP
